Category: X-Linked Emery-Dreifuss Muscular Dystrophy
Organism: Homo sapiens
Source: DisGeNet, disease

Members (7):
- EMD, FHL1, LMNA, MYH7, SYNE1, SYNE2, TMEM43